Reaction: adjacent thymidine-2'-deoxycytidine in DNA (MNXM1100403) = hnu (MNXM517) + a thymine-cytidine (6-4) photoproduct in DNA (MNXM743823)
Not balanced or not checked.
Compounds:
- adjacent thymidine-2'-deoxycytidine in DNA (MNXM1100403; metacycM:CPD-20737), C19H23N5O17P3*2, charge -3, SMILES [*]OP(=O)([O-])OC[C@H]1O[C@@H](N2C=C(C)C(=O)NC2=O)C[C@@H]1OP(=O)([O-])OC[C@H]1O[C@@H](N2C=CC(N)=NC2=O)C[C@@H]1OP(=O)([O-])O[*]
- hnu (MNXM517; chebi:30212)
- a thymine-cytidine (6-4) photoproduct in DNA (MNXM743823; metacycM:CPD-20739), C19H23N5O17P3*2, charge -3, SMILES [*]OP(=O)([O-])OC[C@H]1O[C@@H]2C[C@@H]1OP(=O)([O-])OC[C@H]1O[C@H](C[C@@H]1OP(=O)([O-])O[*])N1C=CC(=NC1=O)C1N2C(=O)NC(=O)C1(C)N

The same reaction in each source database:
- MetaCyc: a thymine-cytidine (6-4) photoproduct in DNA + hν => adjacent thymidine-2'-deoxycytidine in DNA

Names: (6-4)DNA photolyase
EC numbers: 4.1.99.13 ((6-4)DNA photolyase)
Source identifiers: MetaCyc RXN-19240
MetaNetX MNXR164239
